A glycan

[Properties]
Mass: 586.5
Composition: (Gal)1 (GalNAc)1 (GlcNAc)1

This glycan is (Gal)1 (GalNAc)1 (GlcNAc)1.
KEGG glycan G01578

[Cross-references]
CCSD
GlyTouCan: G63185HW
JCGGDB: JCGG-STR008825
